Pathway figure: Inferred non-small cell lung cancer pathway using the SpliceNet and RNASeqNet
Paper: SpliceNet: recovering splicing isoform-specific differential gene networks from RNA-Seq data of normal and diseased samples. Hari Krishna Yalamanchili, et al. Nucleic Acids Res. 2014 Sep 2;42(15):e121-e121. PMC4150760, F3
Text mining of the figure suggests these Homo sapiens genes: TGFA, EGF, ERBB2, EGFR, GRB2, BRAF, BAD

Caption: (a) Inferred non-small cell lung cancer pathway using the SpliceNet and RNASeqNet. (b) Re-inferred ERBB2 signaling pathway, but with a reduced sample size.
